Reaction catalysed:
- Preferential hydrolysis of the beta-Ala-|-His dipeptide (carnosine), and also anserine, Xaa-|-His dipeptides and other dipeptides including homocarnosine
Rhea reactions: carnosine + H2O = beta-alanine + L-histidine (RHEA:59360); L-homocarnosine + H2O = 4-aminobutanoate + L-histidine (RHEA:59572); anserine + H2O = N(pros)-methyl-L-histidine + beta-alanine (RHEA:59576)
Cofactors recorded on its proteins: Zn(2+) (3)

Swiss-Prot proteins (3 in 3 organisms):
- Homo sapiens (Human): CNDP1 (Q96KN2)
- Mus musculus (Mouse): Cndp1 (Q8BUG2)
- Rattus norvegicus (Rat): Cndp1 (Q66HG3)

This is EC 3.4.13.20, beta-Ala-His dipeptidase.
Other names: serum carnosinase
Class: Hydrolases (EC 3.-.-.-) > Acting on peptide bonds (peptidases) (EC 3.4.-.-) > Dipeptidases (EC 3.4.13.-)
Comments:
- Present in the serum of humans and higher primates, but not in the serum of other mammals.
- Activated by Cd(2+) and citrate.
- Belongs to peptidase family M20.
- Formerly EC 3.4.3.3, EC 3.4.13.3 and EC 3.4.13.13.
